# Zinc finger protein 24 (gene ZNF24, UniProt P17028, HMDBP01922, locus 18q12); also called RSG-A, Retinoic acid suppression protein A, Zinc finger and SCAN domain-containing protein 3, Zinc finger protein 191, Zinc finger protein KOX17

Organism: Homo sapiens
Location: Nucleus
General function: Involved in viral reproduction
Specific function: Transcription factor required for myelination of differentiated oligodendrocytes. Required for the conversion of oligodendrocytes from the premyelinating to the myelinating state. In the developing central nervous system (CNS), involved in the maintenance in the progenitor stage by promoting the cell cycle. Specifically bind to the 5'-TCAT-3' DNA sequence. Has transcription repressor activity in vitro
Domains: SCAN; (PF02023), zf-C2H2 (PF00096)

## Associated metabolites
Zinc

## Gene Ontology
Component: cell part; organelle; membrane-bounded organelle; intracellular membrane-bounded organelle; nucleus; intracellular
Function: cation binding; sequence-specific dna binding transcription factor activity; nucleic acid binding; ion binding; metal ion binding; binding; transition metal ion binding; zinc ion binding
Process: biological regulation; regulation of biological process; regulation of metabolic process; regulation of macromolecule metabolic process; regulation of gene expression; regulation of transcription; regulation of transcription, dna-dependent

## References
PMID 14702039, PMID 15489334, PMID 15592455, PMID 18669648, PMID 17525332, PMID 16177791, PMID 10585455, PMID 2288909, PMID 15561718